Organism: Streptococcus agalactiae serotype III (strain NEM316)

Sub-pathway: 7,8-dihydroneopterin triphosphate from GTP
Step 1 of 1: GTP cyclohydrolase 1, gene folE (gbs1183), UniProt Q8E549, EC 3.5.4.16
  GTP + H2O = 7,8-dihydroneopterin 3'-triphosphate + formate + H(+) [RHEA:17473]
  Evidence for the pathway: by sequence model

Pathway: 7,8-dihydroneopterin triphosphate biosynthesis (cofactor biosynthesis) in Streptococcus agalactiae serotype III (strain NEM316).
